A biosynthetic gene cluster
Organism: Melittangium boletus DSM 14713 (NCBI taxon 1294270)
Biosynthetic class: ribosomal, RiPP (RiPP type Lanthipeptide; peptidases MEBOL_007579)
Locus: CP022163.1, positions 9254170-9257058. Evidence linking the locus to the compound: Heterologous expression [doi:10.1016/j.jbiosc.2024.02.001]
Annotation: completeness unknown, quality questionable.

References: doi:10.1016/j.jbiosc.2024.02.001

This cluster makes boletupeptin (MIBiG BGC0003257).

Compounds
- boletupeptin: C45H73N11O16S, 1055.4957 Da; SMILES CC(C[C@H]1C(NC2(C[C@H](NC([C@H](CC(O)=O)N)=O)C(=O)NCC(=O)N1)C(N[C@H](C(N[C@H](C(N[C@@H](C(C)C)C(N[C@H](C(N[C@H](C(N[C@H](C(O)=O)CC(O)=O)=O)C)=O)CSC2)=O)=O)CC(C)C)=O)CC(C)C)=O)=O)C; structure evidence: Mass spectrometry [doi:10.1016/j.jbiosc.2024.02.001]; Chemical derivatisation [doi:10.1016/j.jbiosc.2024.02.001]